pathway: Arginine and proline metabolism

ModelSEED model template for microbial. Each reaction is followed by the functional roles that bring it into a model.

ATP + CO2 + NH3 <=> ADP + 2 H+ + Carbamoylphosphate (rxn00114; conditional)
  requires: Carbamate kinase (EC 2.7.2.2)
S-Adenosyl-L-methionine + H+ => CO2 + S-Adenosylmethioninamine (rxn00127; conditional)
  requires: S-adenosylmethionine decarboxylase proenzyme (EC 4.1.1.50), prokaryotic class 1A OR S-adenosylmethionine decarboxylase proenzyme (EC 4.1.1.50), eukaryotic OR S-adenosylmethionine decarboxylase proenzyme (EC 4.1.1.50), prokaryotic class 1B
Putrescine + S-Adenosylmethioninamine => H+ + 5-Methylthioadenosine + Spermidine (rxn01406; conditional)
  requires: Spermidine synthase (EC 2.5.1.16)
H2O + O2 + Spermidine <=> H2O2 + 4-Aminobutanal + 1,3-Propanediamine (rxn01401; conditional)
  requires: spermidine dehydrogenase (EC 1.5.99.6)
H2O + NADP + 4-Aminobutanal => NADPH + 2 H+ + GABA (rxn01459; conditional)
  requires: Aldehyde dehydrogenase (EC 1.2.1.3)
L-Arginine + GABA <=> Ornithine + 4-Guanidinobutanoate (rxn01461; conditional)
2-Oxoglutarate + Ornithine <=> L-Glutamate + L-Glutamate5-semialdehyde (rxn00467; conditional)
  requires: Ornithine aminotransferase (EC 2.6.1.13)
ATP + L-Glutamate <=> ADP + L-Glutamyl 5-phosphate (rxn00179; conditional)
  requires: Glutamate 5-kinase (EC 2.7.2.11)
NADPH + H+ + L-Glutamyl 5-phosphate => NADP + Phosphate + L-Glutamate5-semialdehyde (rxn02373; conditional)
  requires: Gamma-glutamyl phosphate reductase (EC 1.2.1.41)
H2O + NAD + Octopine <=> NADH + Pyruvate + L-Arginine + H+ (rxn00402; conditional)
H2O + L-Arginine => Ornithine + Urea (rxn00394; conditional)
  requires: Arginase (EC 3.5.3.1)
H2O + 2 H+ + Urea => CO2 + 2 NH3 (rxn00101; conditional)
  requires: (Urease alpha subunit (EC 3.5.1.5) AND Urease beta subunit (EC 3.5.1.5) AND Urease gamma subunit (EC 3.5.1.5)) OR (Urease accessory protein UreG AND Urease accessory protein UreD AND Urease accessory protein UreF AND Urease accessory protein UreE)
H2O + NADP + D-Nopaline <=> NADPH + 2-Oxoglutarate + L-Arginine + H+ (rxn00403; conditional)
H2O + L-Arginine => NH3 + Citrulline (rxn00395; conditional)
  requires: Arginine deiminase (EC 3.5.3.6) OR arginine deiminase (EC 3.5.3.6)
Ornithine + Carbamoylphosphate => Phosphate + H+ + Citrulline (rxn01019; conditional)
  requires: Ornithine carbamoyltransferase (EC 2.1.3.3)
H2O + N-Acetylornithine <=> Acetate + Ornithine (rxn00469; conditional)
  requires: Acetylornithine deacetylase (EC 3.5.1.16)
Ornithine + H+ => CO2 + Putrescine (rxn00470; conditional)
  requires: Ornithine decarboxylase (EC 4.1.1.17)
H2O + O2 + Putrescine <=> NH3 + H2O2 + 4-Aminobutanal (rxn00852; conditional)
H2O + NAD + 4-Aminobutanal => NADH + 2 H+ + GABA (rxn01851; conditional)
  requires: Aldehyde dehydrogenase (EC 1.2.1.3) OR 4-aminobutyraldehyde dehydrogenase (EC 1.2.1.19)
ATP + L-Histidine + GABA <=> PPi + AMP + H+ + Homocarnosine (rxn01463; conditional)
  requires: carnosine synthase (EC 6.3.2.11)
H2O + Homocarnosine <=> L-Histidine + GABA (rxn01464; conditional)
ATP + Glycocyamine <=> ADP + H+ + Phosphoguanidinoacetate (rxn01877; conditional)
2-Oxo-5-aminovalerate <=> H2O + H+ + 1-Pyrroline-2-carboxylate (rxn02326; gapfilling)
NAD + L-Proline <=> NADH + 2 H+ + 1-Pyrroline-2-carboxylate (rxn00928; conditional)
  requires: pyrroline-2-carboxylate reductase (EC 1.5.1.1)
NADP + L-Proline <=> NADPH + 2 H+ + 1-Pyrroline-2-carboxylate (rxn00930; conditional)
  requires: pyrroline-2-carboxylate reductase (EC 1.5.1.1)
NAD + trans-4-Hydroxy-L-proline <=> NADH + 2 H+ + 3-Hydroxy-L-1-pyrroline-5-carboxylate (rxn02356; conditional)
  requires: Pyrroline-5-carboxylate reductase (EC 1.5.1.2), ProG-like
NAD + trans-4-Hydroxy-L-proline <=> NADH + 2 H+ + 4-Oxoproline (rxn02355; conditional)
  requires: 4-oxoproline reductase (EC 1.1.1.104)
NADP + trans-4-Hydroxy-L-proline <=> NADPH + 2 H+ + 4-Oxoproline (rxn02357; conditional)
  requires: 4-oxoproline reductase (EC 1.1.1.104)
NADP + trans-4-Hydroxy-L-proline <=> NADPH + 2 H+ + 3-Hydroxy-L-1-pyrroline-5-carboxylate (rxn02358; conditional)
  requires: Pyrroline-5-carboxylate reductase (EC 1.5.1.2), ProG-like
trans-4-Hydroxy-L-proline <=> cis-4-Hydroxy-D-proline (rxn02360; conditional)
  requires: 4-hydroxyproline epimerase (EC 5.1.1.8)
O2 + cis-4-Hydroxy-D-proline => H2O2 + H+ + 1-Pyrroline-4-hydroxy-2-carboxylate (rxn02946; conditional)
  requires: D-amino-acid oxidase (EC 1.4.3.3)
NH3 + 2,5-Dioxopentanoate => H2O + H+ + 1-Pyrroline-4-hydroxy-2-carboxylate (rxn01635; conditional)
  requires: 1-pyrroline-4-hydroxy-2-carboxylate deaminase (EC 3.5.4.22)
FAD + trans-4-Hydroxy-L-proline <=> H+ + FADH2 + 3-Hydroxy-L-1-pyrroline-5-carboxylate (rxn02359; conditional)
  requires: Proline dehydrogenase (EC 1.5.99.8) (Proline oxidase)
trans-L-3-Hydroxyproline <=> H2O + H+ + 1-Pyrroline-2-carboxylate (rxn03037; conditional)
H2O + H+ + 3-Hydroxy-L-1-pyrroline-5-carboxylate <=> L-4-Hydroxyglutamatesemialdehyde (rxn03070; gapfilling)
NADH + 2 H+ + 4-Hydroxy-L-glutamate <=> H2O + NAD + L-4-Hydroxyglutamatesemialdehyde (rxn03424; conditional)
2 H2O + NAD + 3-Hydroxy-L-1-pyrroline-5-carboxylate <=> NADH + H+ + 4-Hydroxy-L-glutamate (rxn03071; conditional)
2 H2O + NADP + 3-Hydroxy-L-1-pyrroline-5-carboxylate <=> NADPH + H+ + 4-Hydroxy-L-glutamate (rxn03072; conditional)
D-Aspartate + 4-Hydroxy-2-oxoglutarate <=> Oxaloacetate + 4-Hydroxy-L-glutamate (rxn03426; conditional)
  requires: D-amino-acid transaminase (EC 2.6.1.21)
H2O + H+ + 1-Pyrroline-4-hydroxy-2-carboxylate <=> 2-Oxo-4-hydroxy-5-aminovalerate (rxn03073; gapfilling)
1-Pyrroline-4-hydroxy-2-carboxylate <=> H2O + Pyrrole-2-carboxylate (rxn03074; gapfilling)
Carbamoylphosphate + N-Acetylornithine => Phosphate + H+ + N-Acetyl-L-citrulline (rxn05012; conditional)
  requires: N-acetylornithine carbamoyltransferase (EC 2.1.3.9)
H2O + N-Acetyl-L-citrulline <=> Acetate + Citrulline (rxn15972; conditional)
H2O + N-Acetylputrescine <=> Acetate + Putrescine (rxn00857; conditional)
Acetyl-CoA + Putrescine <=> CoA + H+ + N-Acetylputrescine (rxn00855; conditional)
H2O + O2 + N-Acetylputrescine <=> NH3 + H2O2 + N4-Acetylaminobutanal (rxn02826; conditional)
H2O + NAD + N4-Acetylaminobutanal <=> NADH + 2 H+ + 4-Acetamidobutanoate (rxn03423; conditional)
Acetate + GABA <=> H2O + 4-Acetamidobutanoate (rxn01460; conditional)
2 H2O + NAD + 3-Hydroxy-L-1-pyrroline-5-carboxylate <=> NADH + H+ + L-erythro-4-Hydroxyglutamate (rxn27940; gapfilling)
2-Oxoglutarate + L-erythro-4-Hydroxyglutamate <=> L-Glutamate + D-4-Hydroxy-2-oxoglutarate (rxn15507; conditional)
Acetyl-CoA + L-Glutamate => CoA + H+ + N-Acetyl-L-glutamate (rxn00192; conditional)
  requires: N-acetylglutamate synthase (EC 2.3.1.1)
ATP + N-Acetyl-L-glutamate <=> ADP + n-acetylglutamyl-phosphate (rxn01917; conditional)
  requires: Acetylglutamate kinase (EC 2.7.2.8) OR acetylglutamate kinase (EC 2.7.2.8)
NADPH + H+ + n-acetylglutamyl-phosphate => NADP + Phosphate + 2-Acetamido-5-oxopentanoate (rxn02465; conditional)
  requires: N-acetyl-gamma-glutamyl-phosphate reductase (EC 1.2.1.38)
2 H2O + NADP + 3-Hydroxy-L-1-pyrroline-5-carboxylate <=> NADPH + H+ + L-erythro-4-Hydroxyglutamate (rxn32266; gapfilling)
H2O + 3 H+ + Allophanate => 2 CO2 + 2 NH3 (rxn00002; conditional)
  requires: Allophanate hydrolase (EC 3.5.1.54) OR (Allophanate hydrolase 2 subunit 1 (EC 3.5.1.54) AND Allophanate hydrolase 2 subunit 2 (EC 3.5.1.54))
H2O + NAD + L-Glutamate5-semialdehyde => NADH + L-Glutamate + 2 H+ (rxn00183; conditional)
  requires: Delta-1-pyrroline-5-carboxylate dehydrogenase (EC 1.5.1.12)
L-Glutamate + N-Acetylornithine <=> Ornithine + N-Acetyl-L-glutamate (rxn01636; conditional)
  requires: Glutamate N-acetyltransferase (EC 2.3.1.35)
Ornithine => NH3 + L-Proline (rxn00471; conditional)
  requires: Ornithine cyclodeaminase (EC 4.3.1.12)
O2 + 2-Oxoglutarate + L-Proline => CO2 + Succinate + trans-4-Hydroxy-L-proline (rxn00932; conditional)
  requires: Peptidyl prolyl 4-hydroxylase, alpha subunit (EC 1.14.11.2) OR Similar to eukaryotic Peptidyl prolyl 4-hydroxylase, alpha subunit (EC 1.14.11.2)
H2O + N-Succinyl-L-glutamate <=> L-Glutamate + Succinate (rxn00291; conditional)
  requires: Succinylglutamate desuccinylase (EC 3.5.1.96) OR succinylglutamate desuccinylase (EC 3.5.1.96)
ATP + L-Glutamate + Putrescine <=> ADP + Phosphate + H+ + gamma-L-Glutamylputrescine (rxn05123; conditional)
H2O + O2 + gamma-L-Glutamylputrescine <=> NH3 + H2O2 + gamma-glutamyl-gamma-butyraldehyde (rxn05124; conditional)
H2O + NAD + gamma-glutamyl-gamma-butyraldehyde => NADH + 2 H+ + gamma-Glutamyl-GABA (rxn05126; conditional)
  requires: Gamma-glutamyl-aminobutyraldehyde dehydrogenase (EC 1.2.1.-)
H2O + gamma-Glutamyl-GABA <=> L-Glutamate + GABA (rxn05128; conditional)
2-Oxoglutarate + Putrescine <=> L-Glutamate + 4-Aminobutanal (rxn00856; conditional)
  requires: Putrescine aminotransferase (EC 2.6.1.82)
2-Oxoglutarate + N-Acetylornithine <=> L-Glutamate + 2-Acetamido-5-oxopentanoate (rxn01637; conditional)
  requires: Acetylornithine aminotransferase (EC 2.6.1.11) OR Acetylornithine aminotransferase 1 (EC 2.6.1.11)
2-Oxoglutarate + N2-Succinyl-L-ornithine <=> L-Glutamate + N-Succinyl-L-glutamate 5-semialdehyde (rxn02944; conditional)
  requires: Succinylornithine transaminase (EC 2.6.1.81)
H2O + NAD + N-Succinyl-L-glutamate 5-semialdehyde => NADH + 2 H+ + N-Succinyl-L-glutamate (rxn03422; conditional)
  requires: Succinylglutamic semialdehyde dehydrogenase (EC 1.2.1.71)
ATP + L-Arginine <=> ADP + H+ + Phosphoarginine (rxn00396; conditional)
NADPH + O2 + L-Arginine + H+ => H2O + NADP + N-(omega)-Hydroxyarginine (rxn00400; conditional)
  requires: Nitric oxide synthase oxygenase (EC 1.-.-.-)
NADPH + 2 O2 + 2 N-(omega)-Hydroxyarginine <=> 2 H2O + NADP + H+ + 2 Citrulline + 2 NO (rxn14091; conditional)
O2 + L-Arginine <=> H2O + CO2 + 4-Guanidinobutanamide (rxn00401; conditional)
  requires: arginine 2-monooxygenase (EC 1.13.12.1)
H2O + 4-Guanidinobutanamide => NH3 + 4-Guanidinobutanoate (rxn02275; conditional)
  requires: Aliphatic amidase amiE (EC 3.5.1.4)
H2O + 4-Guanidinobutanoate <=> Urea + GABA (rxn01462; conditional)
ATP + Urea + H2CO3 => ADP + Phosphate + H+ + Allophanate (rxn00560; conditional)
  requires: urea carboxylase (EC 6.3.4.6)
L-Arginine + H+ => CO2 + Agmatine (rxn00405; conditional)
  requires: Arginine decarboxylase, catabolic (EC 4.1.1.19) OR Biosynthetic arginine decarboxylase (EC 4.1.1.19) OR Arginine decarboxylase (EC 4.1.1.19)
H2O + Agmatine => Urea + Putrescine (rxn00858; conditional)
  requires: Agmatinase (EC 3.5.3.11)
Pyruvate + Putrescine <=> L-Alanine + 4-Aminobutanal (rxn14077; conditional)
Pyruvate + L-Arginine <=> L-Alanine + 2-Oxo-5-guanidinopentanoate (rxn11731; conditional)
H+ + 2-Oxo-5-guanidinopentanoate <=> CO2 + 4-Guanidinobutanal (rxn02274; conditional)
H2O + NAD + 4-Guanidinobutanal <=> NADH + 2 H+ + 4-Guanidinobutanoate (rxn02273; conditional)
L-Arginine + Succinyl-CoA => CoA + H+ + N2-Succinyl-L-arginine (rxn00601; conditional)
  requires: Arginine N-succinyltransferase (EC 2.3.1.109)
2 H2O + 2 H+ + N2-Succinyl-L-arginine => CO2 + 2 NH3 + N2-Succinyl-L-ornithine (rxn02927; conditional)
  requires: Succinylarginine dihydrolase (EC 3.5.3.23)
Carbamoylphosphate + N2-Succinyl-L-ornithine <=> Phosphate + H+ + N-Succinyl-L-citrulline (rxn14372; conditional)
  requires: N-succinylornithine carbamoyltransferase (EC 2.1.3.11)
H2O + 2 H+ + N-Carbamoylputrescine => CO2 + NH3 + Putrescine (rxn00853; conditional)
  requires: N-carbamoylputrescine amidase (3.5.1.53)
NADPH + H+ + Putrescine + L-Aspartate4-semialdehyde <=> H2O + NADP + Carboxyspermidine (rxn15947; conditional)
H+ + Carboxyspermidine => CO2 + Spermidine (rxn15949; conditional)
Spermidine + S-Adenosylmethioninamine => H+ + 5-Methylthioadenosine + Spermine (rxn02061; conditional)
  requires: Spermine synthase (EC 2.5.1.22)
H2O + O2 + Spermine <=> H2O2 + Spermidine + 3-Aminopropanal (rxn13388; conditional)
  requires: spermine oxidase (EC 1.5.3.16)
H2O + O2 + Spermidine => H2O2 + Putrescine + 3-Aminopropanal (rxn15946; conditional)
Putrescine + Feruloyl-CoA => CoA + H+ + Subaphyllin (rxn16117; conditional)
NAD + L-Proline <=> NADH + 2 H+ + 1-Pyrroline-5-carboxylate (rxn00929; conditional)
  requires: Pyrroline-5-carboxylate reductase (EC 1.5.1.2), ProG-like OR Pyrroline-5-carboxylate reductase (EC 1.5.1.2)
L-Proline <=> D-Proline (rxn00933; conditional)
  requires: Proline racemase (EC 5.1.1.4)
O2 + D-Proline => H2O2 + H+ + 1-Pyrroline-2-carboxylate (rxn02071; conditional)
  requires: D-amino-acid oxidase (EC 1.4.3.3)
NADP + L-Proline <=> NADPH + 2 H+ + 1-Pyrroline-5-carboxylate (rxn00931; conditional)
  requires: Pyrroline-5-carboxylate reductase (EC 1.5.1.2), ProG-like OR Pyrroline-5-carboxylate reductase (EC 1.5.1.2) OR Late competence protein ComER, proline oxidase (EC 1.5.1.2)
H2O + Agmatine => NH3 + N-Carbamoylputrescine (rxn01029; conditional)
  requires: Agmatine deiminase (EC 3.5.3.12)
H2O + 2 H+ + N-Carbamoylsarcosine <=> CO2 + NH3 + Sarcosine (rxn01140; conditional)
Agmatine + 4-Coumaroyl-CoA <=> CoA + H+ + N-(4-Guanidinobutyl)-4-hydroxycinnamide (rxn01183; conditional)
ATP + Creatine <=> ADP + H+ + Phosphocreatine (rxn01371; conditional)
Phosphocreatine <=> Phosphate + Creatinine (rxn05129; gapfilling)
H2O + Creatinine <=> Creatine (rxn01374; conditional)
5-Aminopentanoate + Lipoate <=> D-Proline + Dihydrolipoate (rxn02029; conditional)
  requires: D-proline reductase, 26 kDa subunit (EC 1.21.4.1) OR D-proline reductase, 45 kDa subunit (EC 1.21.4.1) OR D-proline reductase, 23 kDa subunit (EC 1.21.4.1)
D-Proline + Dihydrolipoate => 5-Aminopentanoate + (R)-Lipoic acid (rxn15368; gapfilling)
H2O + H+ + Creatinine <=> NH3 + N-Methylhydantoin (rxn02090; conditional)
2 H2O + ATP + N-Methylhydantoin <=> ADP + Phosphate + 2 H+ + N-Carbamoylsarcosine (rxn02281; conditional)
L-Glutamate5-semialdehyde => H2O + H+ + 1-Pyrroline-5-carboxylate (rxn02374; spontaneous)
FAD + L-Proline <=> H+ + FADH2 + 1-Pyrroline-5-carboxylate (rxn09188; conditional)
  requires: Proline dehydrogenase (EC 1.5.99.8) (Proline oxidase)
H2O + NADP + gamma-glutamyl-gamma-butyraldehyde => NADPH + 2 H+ + gamma-Glutamyl-GABA (rxn05127; conditional)
  requires: Gamma-glutamyl-aminobutyraldehyde dehydrogenase (EC 1.2.1.-)
D-4-Hydroxy-2-oxoglutarate <=> Pyruvate + Glyoxalate (rxn15044; conditional)
  requires: 4-hydroxy-2-oxoglutarate aldolase (EC 4.1.3.16)
NADPH + H+ + L-Aspartate4-semialdehyde + 1,3-Propanediamine <=> H2O + NADP + Carboxynorspermidine (rxn15948; conditional)
Carboxynorspermidine => CO2 + Bis(3-aminopropyl)amine (rxn15950; conditional)
Agmatine + Feruloyl-CoA => CoA + H+ + Feruloylagmatine (rxn16115; conditional)
D-Proline + A <=> 1-Pyrroline-2-carboxylate + AH2 (rxn16338; conditional)